MNXR97726: Dolichol-phosphate phosphohydrolase, human (CHO)

Reaction: Dolichol phosphate (MNXM51499) + H2O (WATER) = Dolichol (MNXM737450) + phosphate (MNXM9)
Not balanced or not checked.

The same reaction in each source database:
- BiGG DOLPH_er (Dolichol-phosphate phosphohydrolase, human (CHO)): Phosphate + Dolichol C15H28O = Dolichol phosphate C15H27O4P + H2O H2O
